A KEGG ortholog group

Functional classification
* KEGG Orthology (KO) > Not Included in Pathway or Brite > Unclassified: genetic information processing > Viral proteins

The ortholog described above: Begomovirus coat protein
KEGG ortholog K27019
